Text mining of the figure suggests these Homo sapiens genes: UGP2, UGDH, UXS1

Caption: Uridine is ultimately metabolized to UTP to form UDP–glucose, which in turn can be converted to other sugars, including the glucuronidation substrate UDP–GA. Figure created using Biorender (https://biorender.com/)
Paper: Uridine as a hub in cancer metabolism and RNA biology. Kyoung-Min Choi, et al. Exp Mol Med. 2025 Aug;57(8). PMC12411634, F8
Pathway figure: Pathway for uridine contribution to a subset of UDP sugars and glucuronidation reactions
